# FCHSD1
Organism: Homo sapiens
Identifier: Q86WN1
Protein name: F-BAR and double SH3 domains protein 1

Regulation collected from pathway and interaction resources:
- AR (Androgen receptor) regulates transcription of FCHSD1 [HTRIdb; PMID 20610535]

Intercellular roles and location: intracellular, intracellular intercellular related